Reaction class: C1b-C2x:N1a+*-*+N2y:C1b-C1x; N1b-N2y:*-C2x:C1a+C1b-C1a+C1x
KEGG reaction class RC01052 (atom-type changes at the reaction centre, the different atoms and the matched atoms)

Substrate-product pairs
  N-Methylputrescine / 1-Methylpyrrolinium

Reactions
  N-Methylputrescine + Oxygen + H+ <=> 1-Methylpyrrolinium + Hydrogen peroxide + Ammonia (R04027)

Pathways
  Tropane, piperidine and pyridine alkaloid biosynthesis (rn00960)
  Metabolic pathways (rn01100)
  Biosynthesis of secondary metabolites (rn01110)

Orthologs
  primary-amine oxidase [EC:1.4.3.21] (K00276)
